Enzyme: alpha-3'-ketoglucosidase
EC 3.2.1.218
Class: Hydrolases > Glycosylases > Glycosidases, i.e. enzymes that hydrolyse O- and S-glycosyl compounds
Systematic name: 3'-dehydrosucrose 3'-dehydroglucohydrolase
Also called: 3'-keto-alpha-D-gluco-disaccharide hydrolase; alpha-3-ketoglucosidase (incorrect); 3-keto-glucoside hydrolase

## Reaction
3'-dehydrosucrose + H2O = 3-dehydro-D-glucopyranose + D-fructofuranose

## Reactions in KEGG
3-Ketosucrose + H2O <=> 3-Dehydro-D-glucopyranose + D-Fructose (R13128)

## Substrates
3'-dehydrosucrose; H2O

## Products
3-dehydro-D-glucopyranose; D-fructofuranose

## Comment
The enzyme, originally characterized from the bacterium Agrobacterium tumefaciens, is specific for disaccharides that contain a 3-dehydro-alpha-D-glucose at the non-reducing end such as 3'-dehydrosucrose and 3'-dehydro-alpha,alpha-trehalose. It has no activity with disaccharides in which the glucose is in beta conformation, and greatly reduced activity with disaccharides with an unmodified 3' position.

## Orthologs
alpha-3'-ketoglucosidase (K26288)

## History
EC 3.2.1.218 created 2022

## References
Hayano K and Fukui S. Alpha-3-ketoglucosidase of Agrobacterium tumefaciens. J Bacteriol 101:692-7 (1970) PMID:5438043
Liu H et al. Functional genetics of human gut commensal Bacteroides thetaiotaomicron reveals metabolic requirements for growth across environments. Cell Rep 34:108789 (2021) PMID:33657378
